chrysene,2-diol-3,4-epoxide-1
Mus musculus, Comparative Toxicogenomics Database, MeSH C021977

Interactions in context:
- GSTA3 protein results in increased glutathionylation of chrysene,2-diol-3,4-epoxide-1 (PMID 9308905)
- GSTA4 protein results in increased glutathionylation of chrysene,2-diol-3,4-epoxide-1 (PMID 9308905)
- GSTM1 protein results in increased glutathionylation of chrysene,2-diol-3,4-epoxide-1 (PMID 9308905)
- GSTP1 protein results in increased glutathionylation of chrysene,2-diol-3,4-epoxide-1 (PMID 9308905)
